Organism: Homo sapiens

Steps in order:

Step 1. Binding
TPOR [plasma membrane (integral to plasma membrane)] + TPO [extracellular] + TPOR [plasma membrane (integral to plasma membrane)] => TPOR:TPO [plasma membrane]
Where:
  TPOR: any of MPL
  TPO: any of THPO
  TPOR:TPO = complex of TPO, TPOR:JAK2 {form 3}
  TPOR:JAK2 {form 3} = complex of JAK2, JAK2, TPOR {form 2}
  JAK2: any of JAK2
  TPOR {form 2} = complex of TPOR, TPOR
PMID: 16322778, 11750880
Followed by: step 2

Step 2. Autophosphorylation
JAK2 + JAK2 => JAK2_p {phosphorylated} + JAK2_p {phosphorylated}
Takes place in: plasma membrane (extrinsic to internal side of plasma membrane)
Where:
  JAK2_p: any of JAK2
PMID: 16322778, 11750880
Followed by: step 3

Step 3. Phosphorylation
TPOR + TPOR => TPOR_p {phosphorylated at 117, phosphorylated at 112} + TPOR_p {phosphorylated at 117, phosphorylated at 112}
Takes place in: plasma membrane (integral to plasma membrane)
Catalysed by: JAK2_p {phosphorylated} [plasma membrane (extrinsic to internal side of plasma membrane)]
Where:
  TPOR_p: any of MPL
PMID: 16322778, 11750880
Followed by: step 4

Step 4. Binding
TPOR_p {phosphorylated at 112, phosphorylated at 117} [plasma membrane (integral to plasma membrane)] + STAT3 [cytosol] => TPOR:JAK2:STAT3 {form 2} [plasma membrane]
Where:
  STAT3: any of STAT3
  TPOR:JAK2:STAT3 {form 2} = complex of JAK2_p {phosphorylated}, TPOR {form 3}, JAK2_p {phosphorylated}, STAT3
  TPOR {form 3} = complex of TPOR_p {phosphorylated at 117, phosphorylated at 112}, TPOR_p {phosphorylated at 112, phosphorylated at 117}
PMID: 16322778, 11750880
Followed by: step 5

Step 5. Phosphorylation
STAT3 => STAT3_p {phosphorylated at 705}
Takes place in: plasma membrane (extrinsic to internal side of plasma membrane)
Catalysed by: JAK2_p {phosphorylated}
Where:
  STAT3_p: any of STAT3
PMID: 16322778, 11750880
Followed by: step 6

Step 6. Dissociation
TPOR:JAK2:STAT3 {form 1} [plasma membrane] => STAT3_p {phosphorylated at 705} [cytosol] + TPOR:JAK2 {form 1} [plasma membrane]
Where:
  TPOR:JAK2:STAT3 {form 1} = complex of STAT3_p {phosphorylated at 705}, JAK2_p {phosphorylated}, TPOR {form 1}, JAK2_p {phosphorylated}
  TPOR {form 1} = complex of TPOR_p {phosphorylated at 117, phosphorylated at 112}, TPOR_p {phosphorylated at 117, phosphorylated at 112}
  TPOR:JAK2 {form 1} = complex of JAK2_p {phosphorylated}, TPOR {form 1}, JAK2_p {phosphorylated}
PMID: 11750880
Followed by: step 7

Step 7. Binding
STAT3_p {phosphorylated at 705} + STAT3_p {phosphorylated at 705} => STAT3 homodimer
Takes place in: cytosol
Where:
  STAT3 homodimer = complex of STAT3_p {phosphorylated at 705}, STAT3_p {phosphorylated at 705}
PMID: 12040185
Followed by: step 8

Step 8. Translocation
STAT3 homodimer [cytosol] => STAT3 homodimer [nucleus]
PMID: 12040185
Followed by: step 10, step 9

Step 9. Binding
GAS (IGS_0000018) (DNA) [chromatin] + STAT3 homodimer [nucleus] => STAT3 homodimer:GAS [nucleus]
Where:
  STAT3 homodimer:GAS = complex of STAT3 homodimer, GAS (IGS_0000018) (DNA)
PMID: 12040185

Step 10. Binding
STAT3 homodimer [nucleus] + SIE (IGS_0000019) (DNA) [chromatin] => STAT3 homodimer:SIE [nucleus]
Where:
  STAT3 homodimer:SIE = complex of STAT3 homodimer, SIE (IGS_0000019) (DNA)
PMID: 12040185

Genes (6): IGS_0000018, IGS_0000019, JAK2, MPL, STAT3, THPO

Pathway: TPO signaling pathway(JAK2 STAT3) ( TPO signaling(JAK2 STAT3) )
INOH (Pathway Commons 12) P205

PMID: 16322778, 11750880